PRRG3 (Homo sapiens): relations recorded in Comparative Toxicogenomics Database
Pathway Commons computed the links between genes from records about chemicals. Many just mean that two genes share a chemical or a treatment in the cited papers.

PRRG3 has its expression controlled by INS [PMID 28628672]; NOG [PMID 27188386].
PRRG3 is affected by 2-palmitoylglycerol [PMID 37199045]; 3-isobutyl-1-methyl-7H-xanthine [PMID 28628672]; CGP 52608 [PMID 28238834]; acrylamide [PMID 32763439]; benzo[a]pyrene [PMID 27901495]; bisphenol F [PMID 28628672]; dexamethasone [PMID 28628672]; dorsomorphin [PMID 27188386]; indometacin [PMID 28628672]; nickel atom [PMID 25583101]; sodium arsenite [PMID 29301061]; sunitinib [PMID 31533062]; valproic acid [PMID 23179753, 26272509, 27188386, 29154799]; vorinostat [PMID 27188386].
PRRG3 is in a complex with RORA.